EC 2.5.1.18: glutathione transferase (BRENDA) (part 14 of 27)

Protein in Zea mays: studied in [Edwards 1996, Jakoby 1977, Labrou 2004]; 2 forms: GST I, GST II [Mozer 1983]; cv. Belgrano [Scarponi 2006]; isozyme GST I [Labrou 2005]; GST1 (P12653) (isozyme GST I) [Kapoli 2008]
Reaction and mechanism in Zea mays: RX + glutathione = HX + R-S-glutathione (the enzyme uses a rapid equilibrium random sequential bi-bi mechanism with intrasubunit modulation between GSH binding site, the G-site, and electrophile binding site, the H-site, Trp12, Phe35 and Ile118 are involved in substrate binding, Phe35 is important for catalytic activity) [Labrou 2005]
Natural substrates and products in Zea mays: glutathione + alachlor -> ? (isozyme GSTI) [Labrou 2005]
Substrates and products in Zea mays: glutathione + 1-chloro-2,4-dinitrobenzene -> S-2,4-dinitrophenylglutathione + HCl [Edwards 1996, Jakoby 1977]; glutathione + fluorodifen -> 4-nitrophenol + 2-nitro-4-trifluoromethylphenol-glutathione [Edwards 1996]; glutathione + alachlor -> ? (i.e. 2-chloro-N-(2,6-diethylphenyl)-N-(methoxymethyl)acetamide) [Mozer 1983]; RX + glutathione -> HX + R-S-glutathione (RX: R: aliphatic, aromatic or heterocyclic, X: sulfate, nitrite or halide, enzyme also catalyzes: the addition of aliphatic epoxides and arene oxides to glutathione, the reduction of polyol nitrate by glutathione to polyol and nitrite, certain isomerization reactions and disulfide interchange) [Mozer 1983]; 1-chloro-2,4-dinitrobenzene + glutathione -> S-(2,4-dinitrophenyl)glutathione + HCl [Labrou 2004]; ethacrynic acid + glutathione -> ? [Labrou 2004]; glutathione + 1-chloro-2,3-dinitrobenzoate -> ? [Labrou 2004]; glutathione + 1-chloro-2,4-dinitrobenzene -> chloride + 2,4-dinitrophenyl-glutathione [Scarponi 2006, Labrou 2005]; glutathione + butachlor -> ? [Scarponi 2006]; glutathione + terbuthylazine -> ? [Scarponi 2006]; glutathione + alachlor -> ? (i.e. 2-chloro-N-[2,6-diethylphenyl]-N-[methoxymethyl]acetamide, isozyme GSTI) [Labrou 2005]; glutathione + 1-chloro-2,4-dinitrobenzene -> S-(2,4-dinitrophenyl)glutathione + HCl [Kapoli 2008]
Metals and ions in Zea mays: K+ (no enzyme activity with potassium phosphate concentrations below 20 mM, optimal concentration 50 mM) [Mozer 1983]
Activators (+) in Zea mays: benoxacor (herbicide safener, activates the enzyme in shoots) [Scarponi 2006]; cloquintocet-mexyl (herbicide safener, activates the enzyme in shoots) [Scarponi 2006]; fenchlorazole-ethyl (herbicide safener, activates the enzyme in shoots) [Scarponi 2006]; fenclorim (herbicide safener, activates the enzyme in shoots) [Scarponi 2006]; fluxofenim (herbicide safener, activates the enzyme in shoots) [Scarponi 2006]; no enzyme activation by oxabetrinil, a herbicide safener [Scarponi 2006]
Inhibitors (-) in Zea mays: malathion (competitive) [Kapoli 2008]; bulky compounds with two aromatic rings, e.g. phenylurea-based insecticides, behave as strong inhibitors showing inhibition between 75% and 94% [Kapoli 2008]
Ki in Zea mays: inhibition kinetics of wild-type and mutant enzymes, overview [Kapoli 2008]; 0.0297 mM for malathion (pH 6.5, 37°C, versus 1-chloro-2,4-dinitrobenzene) [Kapoli 2008]; 0.0861 mM for malathion (pH 6.5, 37°C, versus glutathione) [Kapoli 2008]
KM in Zea mays: 0.6 mM for alachlor (i.e. 2-chloro-N-(2,6-diethylphenyl)-N-(methoxymethyl)acetamide) [Mozer 1983]; 2.8 mM for 1-chloro-2,4-dinitrobenzene (GST II) [Mozer 1983]; 3 mM for 1-chloro-2,4-dinitrobenzene (GST I) [Mozer 1983]; 0.00006 mM for Ethacrynic acid (mutant enzyme I118F) [Labrou 2004]; 0.0005 mM for Ethacrynic acid (wild-type enzyme GST I) [Labrou 2004]; 0.0008 mM for Ethacrynic acid (mutant enzyme T12P) [Labrou 2004]; 0.00094 mM for Ethacrynic acid (mutant enzyme T12I) [Labrou 2004]; 0.0019 mM for Ethacrynic acid (mutant enzyme F35L) [Labrou 2004]; 0.0125 mM for GSH (mutant enzyme T12P, reaction with ethacrynic acid) [Labrou 2004]; 0.0406 mM for GSH (mutant enzyme F35L, reaction with ethacrynic acid) [Labrou 2004]; 0.0608 mM for GSH (mutant enzyme T12I, reaction with ethacrynic acid) [Labrou 2004]; 0.0726 mM for GSH (mutant enzyme I118F, reaction with ethacrynic acid) [Labrou 2004]; 0.0755 mM for GSH (wild-type enzyme GST I, reaction with ethacrynic acid) [Labrou 2004]; 0.1 mM for GSH (mutant enzyme T12P, reaction with 1-chloro-2,3-dinitrobenzoate) [Labrou 2004]; 0.21 mM for 1-chloro-2,3-dinitrobenzoate (mutant enzyme I118F) [Labrou 2004]; 0.8 mM for GSH (mutant enzyme T12I, reaction with 1-chloro-2,3-dinitrobenzoate) [Labrou 2004]; 0.9 mM for GSH (mutant enzyme I118F, reaction with 1-chloro-2,3-dinitrobenzoate) [Labrou 2004]; 1.1 mM for GSH (wild-type enzyme GST I, reaction with 1-chloro-2,3-dinitrobenzoate) [Labrou 2004]; 1.6 mM for 1-chloro-2,3-dinitrobenzoate (wild-type enzyme GST I) [Labrou 2004]; 3.5 mM for GSH (mutant enzyme F35L, reaction with 1-chloro-2,3-dinitrobenzoate) [Labrou 2004]; 3.5 mM for 1-chloro-2,3-dinitrobenzoate (mutant enzyme T12P) [Labrou 2004]; 6.9 mM for 1-chloro-2,3-dinitrobenzoate (mutant enzyme T12I) [Labrou 2004]; 20.7 mM for 1-chloro-2,3-dinitrobenzoate (mutant enzyme F35L) [Labrou 2004]; 1.07 mM for 1-chloro-2,4-dinitrobenzene (pH 6.5, 35°C, in presence of fluxofenim) [Scarponi 2006]; 1.081 mM for 1-chloro-2,4-dinitrobenzene (pH 6.5, 35°C, in presence of cloquintocet-mexyl) [Scarponi 2006]; 1.342 mM for 1-chloro-2,4-dinitrobenzene (pH 6.5, 35°C, in presence of benoxacor) [Scarponi 2006]; 1.372 mM for 1-chloro-2,4-dinitrobenzene (pH 6.5, 35°C, in presence of fenchlorazole-ethyl) [Scarponi 2006]; 1.442 mM for 1-chloro-2,4-dinitrobenzene (pH 6.5, 35°C, in presence of fenclorim) [Scarponi 2006]; 1.626 mM for 1-chloro-2,4-dinitrobenzene (pH 6.5, 35°C, in presence of oxabetrinil) [Scarponi 2006]; 1.79 mM for 1-chloro-2,4-dinitrobenzene (pH 6.5, 35°C) [Scarponi 2006]
KM in Zea mays: thermodynamics and kinetics of recombinant wild-type and mutant enzymes, the rate-limiting step of the reaction is viscosity-dependent product release [Labrou 2005]; 0.042 mM for alachlor (pH 6.5, 30°C, recombinant mutant I118F) [Labrou 2005]; 0.18 mM for alachlor (pH 6.5, 30°C, recombinant wild-type enzyme) [Labrou 2005]; 0.73 mM for glutathione (pH 6.5, 30°C, recombinant mutant W12I) [Labrou 2005]; 0.76 mM for glutathione (pH 6.5, 30°C, recombinant mutant I118F) [Labrou 2005]; 0.82 mM for alachlor (pH 6.5, 30°C, recombinant mutant W12I) [Labrou 2005]; 0.83 mM for glutathione (pH 6.5, 30°C, recombinant wild-type enzyme) [Labrou 2005]; 3.92 mM for glutathione (pH 6.5, 30°C, recombinant mutant F35L) [Labrou 2005]; 7.23 mM for alachlor (pH 6.5, 30°C, recombinant mutant F35L) [Labrou 2005]
kcat in Zea mays: 0.00011 s-1 for alachlor (pH 6.5, 30°C, recombinant mutant W12I) [Labrou 2005]; 0.00019 s-1 for alachlor (pH 6.5, 30°C, recombinant mutant F35L) [Labrou 2005]; 0.00046 s-1 for alachlor (pH 6.5, 30°C, recombinant mutant I118F) [Labrou 2005]; 0.00048 s-1 for alachlor (pH 6.5, 30°C, recombinant wild-type enzyme) [Labrou 2005]
Specific activity in Zea mays: 21 µmol/min/mg (GST II) [Mozer 1983]; 66 µmol/min/mg (GST I) [Mozer 1983]; 0.00087 µmol/min/mg (substrate terbuthylazine) [Scarponi 2006]
Localisation in Zea mays: cytosol [Kapoli 2008]
Source tissue in Zea mays: leaf (etiolated) [Mozer 1983]; seedling [Scarponi 2006]; shoot [Scarponi 2006]
Variants in Zea mays: F35L (turnover number with 1-chloro-2,4-dinitrobenzoate is 83.9% of the wild-type value, the ratio of turnover number to KM-value is 5.6% of the wild-type value, turnover number with ethacrynic acid is 65% of the wild-type value) [Labrou 2004]; I118F (turnover number with 1-chloro-2,4-dinitrobenzoate is 55% of the wild-type value, the ratio of turnover number to KM-value is 419% of the wild-type value, turnover number with ethacrynic acid is 54% of the wild-type value) [Labrou 2004]; W12I (turnover number with 1-chloro-2,4-dinitrobenzoate is 47.7% of the wild-type value, the ratio of turnover number to KM-value is 11.1% of the wild-type value, turnover number with ethacrynic acid is 35% of the wild-type value) [Labrou 2004]; W12P (turnover number with 1-chloro-2,4-dinitrobenzoate is 7.6% of the wild-type value, the ratio of turnover number to KM-value is 3.7% of the wild-type value, turnover number with ethacrynic acid is 9.5% of the wild-type value) [Labrou 2004]; F35L (site-directed mutagenesis, the mutant shows highly reduced activity with alachlor compared to the wild-type enzyme) [Labrou 2005]; I118F (site-directed mutagenesis, the mutant shows increased activity with alachlor compared to the wild-type enzyme) [Labrou 2005]; W12I (site-directed mutagenesis, the mutant shows reduced activity with alachlor compared to the wild-type enzyme) [Labrou 2005]; Q53A (site-directed mutagenesis, the mutant of isozyme GST I exhibits 9.2fold higher inhibition potency for the insecticide malathion compared to the wild-type enzyme, mutant immobilization by crosslinking with glutaraldehyde for formation of a malathion biosensor, overview) [Kapoli 2008]
Subunits in Zea mays: dimer [Edwards 1996, Jakoby 1977]; dimer (2 * 29000, enzyme GST II, SDS-PAGE) [Mozer 1983]; dimer (2 * 29000, enzyme GST I, SDS-PAGE) [Mozer 1983]
Molecular weight in Zea mays: 29000 Da (2 * 29000, enzyme GST II, SDS-PAGE) [Mozer 1983]; 29000 Da (2 * 29000, enzyme GST I, SDS-PAGE) [Mozer 1983]; 50000 Da (gel filtration) [Mozer 1983]
pH optimum in Zea mays: 6.5 (assay at) [Scarponi 2006, Labrou 2005, Kapoli 2008]
Temperature optimum in Zea mays: 35 °C (assay at) [Scarponi 2006]; 30 °C (assay at) [Labrou 2005]; 30-37 °C (assay at) [Kapoli 2008]
Stability in Zea mays: the presence of GSH or glycerol at 20% v/v exhibits significant stabilizing effects on the purified enzyme mutant Q53A [Kapoli 2008]
Storage in Zea mays: 4°C, purified mutant Q53A, 50 mM potassium phosphate buffer, pH 7.5, almost complete inactivation within 16 days, half-life of mutant inactivation is 12 days in the absence of stabilizers, or 18 days and 16 days in the presence of GSH and glycerol, respectively [Kapoli 2008]
Purification in Zea mays: 2 forms: GST I, GST II [Mozer 1983]; native enzyme partially from shoots by ammonium sulfate fractionation and desalting [Scarponi 2006]
Application in Zea mays: analysis (immobilized GST mutant Gln53Ala is used to assemble a biosensor for malathion) [Kapoli 2008]
Names used in Zea mays: glutathione S-transferase I [Labrou 2004]; glutathione S-transferase [Scarponi 2006, Labrou 2005]; GST [Scarponi 2006, Labrou 2005]; GST I [Kapoli 2008]

Protein in Drosophila melanogaster: isozymes GSTD1 and GSTD10 [Wongsantichon 2012]; GstE7 (A1ZB72), GstE6 (Q7JZM3) [Scian 2015]; GstO2 (Q9VSL4), GstO2 (Q9VSL5) (GstO2 (Q9VSL4): isoform GstO2B; GstO2 (Q9VSL5): isoform GstO2A) [Kim 2014]; GstD2 (Q9VG98) [Gonzalez 2018]
Natural substrates and products in Drosophila melanogaster: RX + glutathione -> HX + R-S-glutathione [Wongsantichon 2012]
Substrates and products in Drosophila melanogaster: dehydroascorbate + glutathione -> ? [Kim 2014]; glutathione + 1-chloro-2,4-dinitrobenzene -> chloride + 2,4-dinitrophenyl-glutathione [Gonzalez 2018]; glutathione + allyl-isothiocyanate -> ? [Gonzalez 2018]; glutathione + phenethyl-isothiocyanate -> ? [Gonzalez 2018]; glutathione + propyl-isothiocyanate -> ? [Gonzalez 2018]
Inhibitors (-) in Drosophila melanogaster: allyl-isothiocyanate (about 30% inhibition at 0.01 mM) [Gonzalez 2018]; Berberine (complete inhibition at 0.1 mM) [Gonzalez 2018]; Caffeine (about 25% inhibition at 0.01 mM) [Gonzalez 2018]; chrysin (about 30% inhibition at 0.1 mM) [Gonzalez 2018]; coumarin (about 17% inhibition at 0.01 mM) [Gonzalez 2018]; denatonium benzoate (about 10% inhibition at 0. 1 mM) [Gonzalez 2018]; Digitonin (about 20% inhibition at 0.01 mM) [Gonzalez 2018]; escin (about 10% inhibition at 0.1 mM) [Gonzalez 2018]; fisetin (60% inhibition at 0.1 mM) [Gonzalez 2018]; flavonol (about 20% inhibition at 0.01 mM) [Gonzalez 2018]; kaempferol (about 42% inhibition at 0.01 mM) [Gonzalez 2018]; luteolin (about 16% inhibition at 0.01 mM) [Gonzalez 2018]; naringenin (42% inhibition at 0.1 mM) [Gonzalez 2018]; naringin (about 17% inhibition at 0.01 mM) [Gonzalez 2018]; Nicotine (about 16% inhibition at 0.01 mM) [Gonzalez 2018]; papaverine (about 5% inhibition at 0.1 mM) [Gonzalez 2018]; paraxanthine (about 9% inhibition at 0.01 mM) [Gonzalez 2018]; phenethyl-isothiocyanate (about 25% inhibition at 0.01 mM) [Gonzalez 2018]; piperidine (about 15% inhibition at 0.1 mM) [Gonzalez 2018]; propyl-isothiocyanate (42% inhibition at 0.01 mM) [Gonzalez 2018]; Pyridine (about 17% inhibition at 0.1 mM) [Gonzalez 2018]; quercetin (complete inhibition at 0.1 mM, 52% inhibition at 0.01 mM) [Gonzalez 2018]; Quinine (about 18% inhibition at 0.1 mM) [Gonzalez 2018]; sinigrin hydrate (about 28% inhibition at 0.01 mM) [Gonzalez 2018]; strychnine (about 37% inhibition at 0.01 mM) [Gonzalez 2018]; tangeretin (complete inhibition at 0.1 mM) [Gonzalez 2018]; taurine (about 19% inhibition at 0.1 mM) [Gonzalez 2018]; Theobromine (about 12% inhibition at 0.01 mM) [Gonzalez 2018]; theophylline (about 10% inhibition at 0.01 mM) [Gonzalez 2018]; thiamine hydrochloride (about 5% inhibition at 0.1 mM) [Gonzalez 2018]; thiazolidine (about 18% inhibition at 0.01 mM) [Gonzalez 2018]
KM in Drosophila melanogaster: 0.23 mM for glutathione (GSTD1, pH and temperature not specified in the publication) [Wongsantichon 2012]; 0.39 mM for dehydroascorbate (isoform GstO2B, at pH 7.6 and 30°C) [Kim 2014]; 1.03 mM for dehydroascorbate (isoform GstO2A, at pH 7.6 and 30°C) [Kim 2014]; 4.23 mM for glutathione (isoform GstO2A, at pH 7.6 and 30°C) [Kim 2014]; 4.33 mM for glutathione (isoform GstO2B, at pH 7.6 and 30°C) [Kim 2014]
kcat in Drosophila melanogaster: 673.7 s-1 for dehydroascorbate (isoform GstO2A, at pH 7.6 and 30°C) [Kim 2014]; 692.8 s-1 for glutathione (isoform GstO2A, at pH 7.6 and 30°C) [Kim 2014]; 905.8 s-1 for glutathione (isoform GstO2B, at pH 7.6 and 30°C) [Kim 2014]; 925.2 s-1 for dehydroascorbate (isoform GstO2B, at pH 7.6 and 30°C) [Kim 2014]
kcat/KM in Drosophila melanogaster: 164 mM-1 s-1 for glutathione (isoform GstO2A, at pH 7.6 and 30°C) [Kim 2014]; 209 mM-1 s-1 for glutathione (isoform GstO2B, at pH 7.6 and 30°C) [Kim 2014]; 654 mM-1 s-1 for dehydroascorbate (isoform GstO2A, at pH 7.6 and 30°C) [Kim 2014]; 2370 mM-1 s-1 for dehydroascorbate (isoform GstO2B, at pH 7.6 and 30°C) [Kim 2014]
Specific activity in Drosophila melanogaster: 8 µmol/min/mg (with propyl-isothiocyanate as substrate, at pH 6.4, temperature not specified in the publication) [Gonzalez 2018]; 36 µmol/min/mg (with allyl-isothiocyanate as substrate, at pH 6.4, temperature not specified in the publication) [Gonzalez 2018]; 74 µmol/min/mg (with phenethyl-isothiocyanate as substrate, at pH 6.4, temperature not specified in the publication) [Gonzalez 2018]
Function in Drosophila melanogaster: evolution (the enzyme belongs to the glutathione transferase, GST, superfamily. Phylogenetic analysis shows, among the Delta class, GSTD1 and GSTD10 appear to be recently diverged transcripts with 86% amino acid sequence similarity) [Wongsantichon 2012]; physiological function (the enzyme plays a biological role in chemoperception) [Gonzalez 2018]
Expression in Drosophila melanogaster: down-regulated (in the olfactory organs, the GSTD2 mRNA level is strongly decreased (5.9fold) in the presence of phenethyl-isothiocyanate) [Gonzalez 2018]; up-regulated (isoform GSTD2 expression levels increase in the presence of propyl-, phenethyl- and allyl-isothiocyanates with phenethyl-isothiocyanate (0.25 mM) inducing the highest effect (6fold increase). Phenethyl-isothiocyanate highly induces GSTD2 mRNA expression in the taste organs (3.5fold)) [Gonzalez 2018]
Localisation in Drosophila melanogaster: cytoplasm [Kim 2014]; mitochondrion [Kim 2014]
Source tissue in Drosophila melanogaster: SCHNEIDER-2 cell [Wongsantichon 2012]; antenna [Gonzalez 2018]; foreleg [Gonzalez 2018]; head [Gonzalez 2018]; maxillary palp [Gonzalez 2018]; olfactory organ [Gonzalez 2018]
Subunits in Drosophila melanogaster: dimer (subunit dimerization is mainly formed by an electrostatic interaction and a distinctive lock-and-key clasp motif for Delta class GSTs, GSTD1 and GSTD10 structure, modeling, GST tertiary structures comparisons, overview) [Wongsantichon 2012]; homodimer (2 * 30000, SDS-PAGE) [Kim 2014]; homodimer (2 * 28700, isoform GstO2B, calculated from amino acid sequence) [Kim 2014]; homodimer (2 * 29100, isoform GstO2A, calculated from amino acid sequence) [Kim 2014]; homodimer (2 * 24535, calculated from amino acid sequence) [Gonzalez 2018]; homodimer (2 * 25000, SDS-PAGE) [Gonzalez 2018]
Molecular weight in Drosophila melanogaster: 28700 Da [Kim 2014]; 29100 Da [Kim 2014]; 30000 Da (2 * 30000, SDS-PAGE) [Kim 2014]; 60000 Da (gel filtration) [Kim 2014]; 49850 Da (SEC-MALS analysis) [Gonzalez 2018]
pH optimum in Drosophila melanogaster: 8 [Kim 2014]
Temperature optimum in Drosophila melanogaster: 40 °C [Kim 2014]
Crystal structure in Drosophila melanogaster: dmGSTD10 in apo- and glutathione-bound form, and dmGSTD1, hanging drop vapor diffusion method, mixing of 0.002 ml of 10 mg/ml protein in 50 mM Tris-HCl, pH 7.5, with 0.002 ml of reservoir solution16 and 23°C, X-ray diffraction structure determination and analysis, attempts to crystallize dmGSTD1 apo-form are unsuccessful due to its affinity toward glutathione ligand [Wongsantichon 2012]; hanging drop vapor diffusion method, using 0.1 M HEPES pH 7.5, 20% (w/v) PEG 4000, 10% (v/v) 2-propanol, 2 mM GSH, 10 mM dithiothreitol [Scian 2015]; hanging drop vapor diffusion method, using 0.1 M Tris-HCl pH 7.5, 25% (w/v) PEG 4000, 2 mM GSH, and 10 mM dithiothreitol [Scian 2015]; hanging drop vapor diffusion method, using 0.1M succinic acid-phosphate-glycine buffer with 25% (w/v) PEG 1500 at pH 4.0 [Gonzalez 2018]
Cloning in Drosophila melanogaster: GSTD1 and GSTD10, genome organization and sequence comparison, expression in Escherichia coli strain BL21(DE3)pLysS [Wongsantichon 2012]; expressed in Escherichia coli BL21(DE3) cells [Scian 2015]; expressed in Escherichia coli BL21 cells [Kim 2014]; expressed in Escherichia coli BL21 Silex cells [Gonzalez 2018]
Purification in Drosophila melanogaster: recombinant GSTD1 and GSTD10 from Escherichia coli strain BL21(DE3)pLysS by anion exchange and hydrophobic interaction chromatography [Wongsantichon 2012]; His60 Ni Superflow resin column chromatography and Superdex 200 gel filtration [Scian 2015]; Ni2+-affinity resin column chromatography [Kim 2014]; GSTrap column chromatography [Gonzalez 2018]
Names used in Drosophila melanogaster: GSTD1 [Wongsantichon 2012]; GSTD10 [Wongsantichon 2012]; GSTE6 (isoform) [Scian 2015]; GSTE7 (isoform) [Scian 2015]; glutathione S-transferase omega 2 [Kim 2014]; GstO2A (isoform) [Kim 2014]; GstO2B (isoform) [Kim 2014]; omega-class glutathione S-transferase 2 [Kim 2014]; GST Delta 2 (isoform) [Gonzalez 2018]; GSTD2 (isoform) [Gonzalez 2018]

Protein in Bos taurus: liver: 2 major forms: I and II [Asaoka 1984]; retina: 2 isoenzymes [Saneto 1982]; studied in [Kurtovic 2008a, Guevercin 2008]; GSTA1 (Q28035) [Kurtovic 2008b]
Substrates and products in Bos taurus: glutathione + 1,2-dinitrobenzene -> ? [Asaoka 1984]; glutathione + 1,2-epoxy-3-(4-nitrophenoxy)propane -> ? [Asaoka 1984]; glutathione + 1-chloro-2,4-dinitrobenzene -> S-2,4-dinitrophenylglutathione + HCl [Asaoka 1984, Saneto 1982]; glutathione + 3,4-dinitrobenzoic acid -> ? [Asaoka 1984]; glutathione + 5-nitrofurfural -> ? [Asaoka 1984]; glutathione + 5-nitrofurfural diacetal -> ? [Asaoka 1984]; specificity [Asaoka 1984]; RX + glutathione -> HX + R-S-glutathione (RX: R: aliphatic, aromatic or heterocyclic, X: sulfate, nitrite or halide, enzyme also catalyzes: the addition of aliphatic epoxides and arene oxides to glutathione, the reduction of polyol nitrate by glutathione to polyol and nitrite, certain isomerization reactions and disulfide interchange) [Asaoka 1984]; glutathione + 4-nitrobenzyl chloride -> ? [Saneto 1982]; enzyme has also selenium-independent peroxidase activity [Saneto 1982]; glutathione + 1-methyl-4-nitro-5-(4-nitrophenylthio)-1H-imidazole -> ? [Kurtovic 2008a]; glutathione + azathioprine -> 6-mercaptopurine + ? [Kurtovic 2008a]; glutathione + 1,2-diiodoethane -> ? (best substrate) [Kurtovic 2008b]; glutathione + 1,4-diiodobutane -> ? [Kurtovic 2008b]; glutathione + 1,6-diiodohexane -> ? [Kurtovic 2008b]; glutathione + 1,8-diiodooctane -> ? [Kurtovic 2008b]; glutathione + 1-chloro-2,4-dinitrobenzene -> S-(2,4-dinitrophenyl)glutathione + HCl [Kurtovic 2008b]; glutathione + 1-iodohexane -> ? [Kurtovic 2008b]; glutathione + 3-iodopropylbenzene -> ? [Kurtovic 2008b]; glutathione + 1-chloro-2,4-dinitrobenzene -> S-(2,4-dinitrophenyl)glutathione + HCl (best substrate) [Guevercin 2008]
Inhibitors (-) in Bos taurus: butanol (50% inactivation at 5%) [Asaoka 1984]; Cd2+ [Asaoka 1984]; Co2+ (weak) [Asaoka 1984]; Cu2+ [Asaoka 1984]; Hg2+ [Asaoka 1984]; Ni2+ (weak) [Asaoka 1984]; Zn2+ [Asaoka 1984]
KM in Bos taurus: 0.1 mM for glutathione (isozyme I) [Asaoka 1984]; 0.16 mM for glutathione (isozyme II) [Asaoka 1984]; 0.55 mM for 1-chloro-2,4-dinitrobenzene (isozyme I) [Asaoka 1984]; 1.3 mM for 3,4-dinitrobenzoic acid (isozymes I and II) [Asaoka 1984]; 2 mM for 1,2-dinitrobenzene (isozymes I and II) [Asaoka 1984]; 1.41 mM for 1-chloro-2,4-dinitrobenzene (less anionic transferase) [Saneto 1982]; 1.8 mM for 1-chloro-2,4-dinitrobenzene (more ionic transferase) [Saneto 1982]; 0.3257 mM for glutathione [Guevercin 2008]; 0.7447 mM for 1-chloro-2,4-dinitrobenzene [Guevercin 2008]
kcat in Bos taurus: 7.95 s-1 for glutathione [Guevercin 2008]; 190.6 s-1 for 1-chloro-2,4-dinitrobenzene [Guevercin 2008]
Specific activity in Bos taurus: 2.3 µmol/min/mg (with 1,2-dinitrobenzene) [Asaoka 1984]; 15 µmol/min/mg (with 1-chloro-2,4-dinitrobenzene) [Asaoka 1984]; 12.72 µmol/min/mg (more anionic isoenzyme) [Saneto 1982]; 15.47 µmol/min/mg (less anionic isoenzyme) [Saneto 1982]; 0.005 µmol/min/mg (isozyme GST A1-1, using azathioprine as a substrate) [Kurtovic 2008a]; 4.58 µmol/min/mg (isozyme GST A1-1, using 1-methyl-4-nitro-5-(4-nitrophenylthio)-1H-imidazole as a substrate) [Kurtovic 2008a]; 0.24 µmol/min/mg (using iodohexane as substrate) [Kurtovic 2008b]; 0.27 µmol/min/mg (using 3-iodopropylbenzene as substrate) [Kurtovic 2008b]; 0.38 µmol/min/mg (using 1,6-diiodohexane as substrate) [Kurtovic 2008b]; 0.87 µmol/min/mg (using 1,4-diiodobutane as substrate) [Kurtovic 2008b]; 26.6 µmol/min/mg (using 1,2-diiodoethane as substrate) [Kurtovic 2008b]
Source tissue in Bos taurus: liver [Asaoka 1984]; retina [Saneto 1982]; erythrocyte [Guevercin 2008]
Subunits in Bos taurus: dimer (2 * 27000, SDS-PAGE) [Asaoka 1984]; homodimer (2 * 27000, SDS-PAGE) [Guevercin 2008]
Molecular weight in Bos taurus: 27000 Da (2 * 27000, SDS-PAGE) [Asaoka 1984, Guevercin 2008]; 49000 Da (gel filtration) [Asaoka 1984, Saneto 1982]; 53000 Da (native enzyme, gel filtration) [Guevercin 2008]
pH optimum in Bos taurus: 7.5 [Asaoka 1984]; 6.5 (more anionic transferase) [Saneto 1982]; 6.5-7.5 (less anionic transferase) [Saneto 1982]; 7 [Guevercin 2008]
pH range in Bos taurus: 6-8 (pH 6: about 40% of activity maximum, pH 8: about 55% of activity maximum) [Asaoka 1984]
Temperature optimum in Bos taurus: 20 °C [Guevercin 2008]
pH stability in Bos taurus: 3.5 (10 min, 37°C, 50% loss of activity, 18 h at 4°C, 50% loss of activity) [Asaoka 1984]; 6-10 (10 min at 37°C, stable, 18 h at 4°C, stable) [Asaoka 1984]; 6.5 (stable at pH 6.5 in potassium phosphate buffer) [Guevercin 2008]
Thermal stability in Bos taurus: 30 °C (3 h, stable) [Asaoka 1984]; 35 °C (1 h, stable) [Asaoka 1984]; 37 °C (fairly stable between pH 6 and 10) [Asaoka 1984]; 40 °C (10 min, stable) [Asaoka 1984]; 55 °C (above, 10 min, 50% inactivation) [Asaoka 1984]
Stability in Bos taurus: glycerol, 30%, protects against thermal inactivation [Asaoka 1984]; sucrose, 0.5 M, protects against thermal inactivation [Asaoka 1984]
Storage in Bos taurus: 4°C, 50% loss of activity after 18 h [Asaoka 1984]
Organic solvents in Bos taurus: Acetone (25% acetone: 70-80% inactivation) [Asaoka 1984]; Acetone (5% acetone: stable) [Asaoka 1984]; Butanol (stable at 5% butanol) [Asaoka 1984]; dimethyl sulfoxide (stable at 5% and 25% dimethyl sulfoxide) [Asaoka 1984]; dimethylformamide (5% dimethylformamide: stable, 25% dimethylformamide: 70-80% inactivation) [Asaoka 1984]; dioxane (5% dioxane: stable) [Asaoka 1984]; dioxane (25% dioxane: 70-80% inactivation) [Asaoka 1984]; Ethanol (25% ethanol: 70-80% inactivation) [Asaoka 1984]; Ethanol (5% ethanol: stable) [Asaoka 1984]; Methanol (25% methanol: 70-80% inactivation) [Asaoka 1984]; Methanol (5% methanol: stable) [Asaoka 1984]; methyl cellosolve (stable at 5% and 25% methyl cellosolve for 2 h) [Asaoka 1984]; propanol (25% propanol: 70-80% inactivation) [Asaoka 1984]; propanol (5% propanol: stable) [Asaoka 1984]
Cloning in Bos taurus: expressed in Escherichia coli [Kurtovic 2008a]; expressed in Escherichia coli XL-1 Blue cells [Kurtovic 2008b]
Purification in Bos taurus: 2 isozymes [Saneto 1982]; nickel-immobilized metal ion affinity chromatography [Kurtovic 2008a]; Ni-IMAC affinity column chromatography [Kurtovic 2008b]; glutathione agarose affinity chromatography [Guevercin 2008]
Names used in Bos taurus: glutathione S-transferase [Kurtovic 2008a, Guevercin 2008]; GST A1-1 (isozyme) [Kurtovic 2008a]; alpha class glutathione transferase [Kurtovic 2008b]; GSTA1-1 (isozyme) [Kurtovic 2008b]; GST [Guevercin 2008]

Protein in Phanerodontia chrysosporium: I6ZUH3 [Mathieu 2012]; GTO3 (B3VQJ6), GSTO7 (J7JYU5) (isoform GSTO4; GTO3 (B3VQJ6): isoform GSTO3; GSTO7 (J7JYU5): isoform GSTO7) [Meux 2013]
Reaction and mechanism in Phanerodontia chrysosporium: RX + glutathione = HX + R-S-glutathione (substrate binding structure and reaction mechanism, conformational changes, detailed overview) [Mathieu 2012]
Substrates and products in Phanerodontia chrysosporium: 1-chloro-2,4-dinitrobenzene + glutathione -> S-(2,4-dinitrophenyl)glutathione + HCl [Mathieu 2012, Meux 2013]; 4-nitrophenyl butyrate + glutathione -> S-(4-nitrophenyl)glutathione + butyrate [Mathieu 2012]; GST5118 binds glutathionylated and sulfated compounds but also wood extractive molecules, such as vanillin, chloronitrobenzoic acid, hydroxyacetophenone, catechins, and aldehydes, in the glutathione pocket, overview. Glutathione binding structure and mechanism, detailed overview. The enzyme also shows peroxidase activity [Mathieu 2012]; phenethyl isothiocyanate + glutathione -> ? [Mathieu 2012, Meux 2013]; dehydroascorbate + glutathione -> ? [Meux 2013]; isoform GSTO7 shows no activity with hydroxyethyldisulfide, dehydroascorbate, and S-glutathionyl-phenylacetophenone [Meux 2013]; S-glutathionyl-phenylacetophenone + glutathione -> ? [Meux 2013]; S-glutathionyltetralone + glutathione -> ? [Meux 2013]; S-phenylacetylglutathione + glutathione -> ? [Meux 2013]
Inhibitors (-) in Phanerodontia chrysosporium: Vanillin [Mathieu 2012]; 2-bromo-1-tetralone [Meux 2013]; camphene [Meux 2013]; carene [Meux 2013]; caryophyllene [Meux 2013]; caryophyllene oxide [Meux 2013]; gallic acid [Meux 2013]; limonene [Meux 2013]; longifolene [Meux 2013]; menadione [Meux 2013]; myrcene [Meux 2013]; Pentachlorophenol [Meux 2013]; phenylacetophenone [Meux 2013]; pinene [Meux 2013]; rifampicin [Meux 2013]; S-glutathionyl-phenylacetophenone [Meux 2013]; S-glutationyl-thiodione [Meux 2013]; S-phenylacetylglutathione [Meux 2013]
Ki in Phanerodontia chrysosporium: 0.16 mM for Vanillin (pH 6.5, temperature not specified in the publication) [Mathieu 2012]; 0.00061 mM for S-glutathionyl-phenylacetophenone (isoform GSTO3, at pH 6.5 and 20°C) [Meux 2013]; 0.00087 mM for S-phenylacetylglutathione (isoform GSTO4, at pH 6.5 and 20°C) [Meux 2013]; 0.001691 mM for phenylacetophenone (isoform GSTO3, at pH 6.5 and 20°C) [Meux 2013]; 0.003148 mM for S-glutationyl-thiodione (isoform GSTO3, at pH 6.5 and 20°C) [Meux 2013]; 0.003168 mM for phenylacetophenone (isoform GSTO4, at pH 6.5 and 20°C) [Meux 2013]; 0.004542 mM for S-glutationyl-thiodione (isoform GSTO4, at pH 6.5 and 20°C) [Meux 2013]; 0.01444 mM for Pentachlorophenol (isoform GSTO4, at pH 6.5 and 20°C) [Meux 2013]; 0.0161 mM for 2-bromo-1-tetralone (isoform GSTO4, at pH 6.5 and 20°C) [Meux 2013]; 0.01632 mM for 2-bromo-1-tetralone (isoform GSTO3, at pH 6.5 and 20°C) [Meux 2013]; 0.02111 mM for rifampicin (isoform GSTO3, at pH 6.5 and 20°C) [Meux 2013]; 0.02498 mM for menadione (isoform GSTO3, at pH 6.5 and 20°C) [Meux 2013]; 0.03591 mM for menadione (isoform GSTO4, at pH 6.5 and 20°C) [Meux 2013]; 0.04558 mM for rifampicin (isoform GSTO4, at pH 6.5 and 20°C) [Meux 2013]; 0.06904 mM for Pentachlorophenol (isoform GSTO3, at pH 6.5 and 20°C) [Meux 2013]
KM in Phanerodontia chrysosporium: GST5118 kinetic mechanism, overview [Mathieu 2012]; 0.119 mM for phenethyl isothiocyanate (recombinant wild-type, pH 6.5, temperature not specified in the publication) [Mathieu 2012]; 0.191 mM for 4-nitrophenyl butyrate (recombinant mutant S22A, pH 6.5, temperature not specified in the publication) [Mathieu 2012]; 0.216 mM for glutathione (recombinant wild-type, pH 6.5, temperature not specified in the publication) [Mathieu 2012]; 0.615 mM for glutathione (recombinant mutant S22A, pH 6.5, temperature not specified in the publication) [Mathieu 2012]; 0.654 mM for 1-chloro-2,4-dinitrobenzene (recombinant mutant S22A, pH 6.5, temperature not specified in the publication) [Mathieu 2012]; 0.774 mM for 4-nitrophenyl butyrate (recombinant wild-type, pH 6.5, temperature not specified in the publication) [Mathieu 2012]; 0.14 mM for phenethyl isothiocyanate (isoform GSTO7, at pH 6.5 and 20°C) [Meux 2013]; 0.207 mM for S-phenylacetylglutathione (isoform GSTO4, at pH 6.5 and 20°C) [Meux 2013]; 1.222 mM for 1-chloro-2,4-dinitrobenzene (isoform GSTO7, at pH 6.5 and 20°C) [Meux 2013]; 1.66 mM for dehydroascorbate (isoform GSTO4, at pH 6.5 and 20°C) [Meux 2013]
kcat in Phanerodontia chrysosporium: 0.23 s-1 for glutathione (recombinant mutant S22A, pH 6.5, temperature not specified in the publication) [Mathieu 2012]; 0.29 s-1 for 4-nitrophenyl butyrate (recombinant mutant S22A, pH 6.5, temperature not specified in the publication) [Mathieu 2012]; 8.52 s-1 for phenethyl isothiocyanate (recombinant wild-type, pH 6.5, temperature not specified in the publication) [Mathieu 2012]; 11.03 s-1 for glutathione (recombinant wild-type, pH 6.5, temperature not specified in the publication) [Mathieu 2012]; 27.6 s-1 for 4-nitrophenyl butyrate (recombinant wild-type, pH 6.5, temperature not specified in the publication) [Mathieu 2012]; 29.42 s-1 for 1-chloro-2,4-dinitrobenzene (recombinant mutant S22A, pH 6.5, temperature not specified in the publication) [Mathieu 2012]; 1.26 s-1 for dehydroascorbate (isoform GSTO4, at pH 6.5 and 20°C) [Meux 2013]; 1.69 s-1 for phenethyl isothiocyanate (isoform GSTO7, at pH 6.5 and 20°C) [Meux 2013]; 2.08 s-1 for 1-chloro-2,4-dinitrobenzene (isoform GSTO7, at pH 6.5 and 20°C) [Meux 2013]; 180 s-1 for S-phenylacetylglutathione (isoform GSTO4, at pH 6.5 and 20°C) [Meux 2013]
kcat/KM in Phanerodontia chrysosporium: 0.37 mM-1 s-1 for glutathione (recombinant mutant S22A, pH 6.5, temperature not specified in the publication) [Mathieu 2012]; 1.53 mM-1 s-1 for 4-nitrophenyl butyrate (recombinant mutant S22A, pH 6.5, temperature not specified in the publication) [Mathieu 2012]; 3.5 mM-1 s-1 for 4-nitrophenyl butyrate (recombinant wild-type, pH 6.5, temperature not specified in the publication) [Mathieu 2012]; 44.83 mM-1 s-1 for 1-chloro-2,4-dinitrobenzene (recombinant mutant S22A, pH 6.5, temperature not specified in the publication) [Mathieu 2012]; 51.67 mM-1 s-1 for glutathione (recombinant wild-type, pH 6.5, temperature not specified in the publication) [Mathieu 2012]; 71.67 mM-1 s-1 for phenethyl isothiocyanate (recombinant wild-type, pH 6.5, temperature not specified in the publication) [Mathieu 2012]
Function in Phanerodontia chrysosporium: evolution (GST5118 belongs to a distinct class named GSTFuA, for fungal specific GST class A, as part of the GST superfamily) [Mathieu 2012]; physiological function (glutathione S-transferases form a superfamily of multifunctional proteins with essential roles in cellular detoxification processes. GST5118 of Phanerochaete chrysosporium can function as a classical GST through the addition of glutathione mainly to phenethyl isothiocyanate, but alternatively and in a competitive way, it can also act as a ligandin of wood extractive compounds) [Mathieu 2012]
Variants in Phanerodontia chrysosporium: S22A (site-directed mutagenesis) [Mathieu 2012]; S22C (site-directed mutagenesis) [Mathieu 2012]; C18S (the mutant of isoform GSTO4 exhibits a similar pattern of activity than the wild type protein) [Meux 2013]; C18S (the mutant of isoform GSTO7 exhibits a similar pattern of activity than the wild type protein) [Meux 2013]; C37S (inactive mutant of isoform GSTO3) [Meux 2013]; C37S (inactive mutant of isoform GSTO4) [Meux 2013]; C91S (the mutant of isoform GSTO4 exhibits a similar pattern of activity than the wild type protein) [Meux 2013]; C91S (the mutant of isoform GSTO7 exhibits a similar pattern of activity than the wild type protein) [Meux 2013]; S15C (the inactive mutant of isoform GSTO4 is able to bind covalently a glutathione) [Meux 2013]; S15C (the inactive mutant of isoform GSTO7 is able to bind covalently a glutathione) [Meux 2013]

References:
[Edwards 1996] Edwards, R. Characterization of glutathione transferases and glutathione peroxidases in pea (Pisum sativum) (1996), Physiol. Plant., 98, 594-604.
[Asaoka 1984] Asaoka, K. Affinity purification and characterization of glutathione S-transferases from bovine liver (1984), J. Biochem., 95, 685-696.
[Saneto 1982] Saneto, R.P.; Awasthi, Y.C.; Srivastava, S.K. Glutathione S-transferases of the bovine retina. Evidence that glutathione peroxidase activity is the result of glutathione S-transferase (1982), Biochem. J., 205, 213-217.
[Jakoby 1977] Jakoby, W.B.; Keen, J.H. A triple-threat in detoxification: the glutathione S-transferases (1977), Trends Biochem. Sci., 2, 229-231.
[Mozer 1983] Mozer, T.J.; Tiemeier, D.C.; Jaworski, E.G. Purification and characterization of corn glutathione S-transferase (1983), Biochemistry, 22, 1068-1072.
[Labrou 2004] Labrou, N.E.; Kotzia, G.A.; Clonis, Y.D. Engineering the xenobiotic substrate specificity of maize glutathione S-transferase I (2004), Protein Eng. Des. Sel., 17, 741-748.
[Scarponi 2006] Scarponi, L.; Quagliarini, E.; Del Buono, D. Induction of wheat and maize glutathione S-transferase by some herbicide safeners and their effect on enzyme activity against butachlor and terbuthylazine (2006), Pest Manag. Sci., 62, 927-932.
[Labrou 2005] Labrou, N.E.; Karavangeli, M.; Tsaftaris, A.; Clonis, Y.D. Kinetic analysis of maize glutathione S-transferase I catalysing the detoxification from chloroacetanilide herbicides (2005), Planta, 222, 91-97.
[Kurtovic 2008a] Kurtovic, S.; Grehn, L.; Karlsson, A.; Hellman, U.; Mannervik, B. Glutathione transferase activity with a novel substrate mimics the activation of the prodrug azathioprine (2008), Anal. Biochem., 375, 339-344.
[Kurtovic 2008b] Kurtovic, S.; Shokeer, A.; Mannervik, B. Diverging catalytic capacities and selectivity profiles with haloalkane substrates of chimeric alpha class glutathione transferases (2008), Protein Eng. Des. Sel., 21, 329-341.
[Guevercin 2008] Guevercin, S.; Erat, M.; Sakiroqlu, H. Determination of some kinetic and characteristic properties of glutathione S-transferase from bovine erythrocytes (2008), Protein Pept. Lett., 15, 6-12.
[Kapoli 2008] Kapoli, P.; Axarli, I.A.; Platis, D.; Fragoulaki, M.; Paine, M.; Hemingway, J.; Vontas, J.; Labrou, N.E. Engineering sensitive glutathione transferase for the detection of xenobiotics (2008), Biosens. Bioelectron., 24, 498-503.
[Wongsantichon 2012] Wongsantichon, J.; Robinson, R.C.; Ketterman, A.J. Structural evidence for conformational changes of Delta class glutathione transferases after ligand binding (2012), Arch. Biochem. Biophys., 521, 77-83.
[Mathieu 2012] Mathieu, Y.; Prosper, P.; Buee, M.; Dumarcay, S.; Favier, F.; Gelhaye, E.; Gerardin, P.; Harvengt, L.; Jacquot, J.P.; Lamant, T.; Meux, E.; Mathiot, S.; Didierjean, C.; Morel, M. Characterization of a Phanerochaete chrysosporium glutathione transferase reveals a novel structural and functional class with ligandin properties (2012), J. Biol. Chem., 287, 39001-39011.
[Scian 2015] Scian, M.; Le Trong, I.; Mazari, A.M.; Mannervik, B.; Atkins, W.M.; Stenkamp, R.E. Comparison of epsilon- and delta-class glutathione S-transferases: the crystal structures of the glutathione S-transferases DmGSTE6 and DmGSTE7 from Drosophila melanogaster (2015), Acta Crystallogr. Sect. D, 71, 2089-2098.
[Meux 2013] Meux, E.; Morel, M.; Lamant, T.; Gérardin, P.; Jacquot, J.; Dumarcay, S.; Gelhaye, E. New substrates and activity of Phanerochaete chrysosporium Omega glutathione transferases (2013), Biochimie, 95, 336-346.
[Kim 2014] Kim, K.; Yim, J. Structural modelling and molecular characterization of omega-class glutathione S-transferase 2 from Drosophila melanogaster (2014), Insect Mol. Biol., 23, 357-366.
[Gonzalez 2018] Gonzalez, D.; Fraichard, S.; Grassein, P.; Delarue, P.; Senet, P.; Nicolai, A.; Chavanne, E.; Mucher, E.; Artur, Y.; Ferveur, J.F.; Heydel, J.M.; Briand, L.; Neiers, F. Characterization of a Drosophila glutathione transferase involved in isothiocyanate detoxification (2018), Insect Biochem. Mol. Biol., 95, 33-43 .